N-(hexadecanoyl)-sphing-4-enine-1-phosphate(in) = N-(hexadecanoyl)-sphing-4-enine-1-phosphate(out)
Rhea reaction RHEA:45680

Left side:
- N-(hexadecanoyl)-sphing-4-enine-1-phosphate [N-hexadecanoylsphingosine 1-phosphate(2−)] (inside): CHEBI:72963; formula C34H66NO6P, charge -2; SMILES CCCCCCCCCCCCC/C=C/[C@@H](O)[C@H](COP(=O)([O-])[O-])NC(=O)CCCCCCCCCCCCCCC
Right side:
- N-(hexadecanoyl)-sphing-4-enine-1-phosphate [N-hexadecanoylsphingosine 1-phosphate(2−)] (outside): CHEBI:72963; formula C34H66NO6P, charge -2; SMILES CCCCCCCCCCCCC/C=C/[C@@H](O)[C@H](COP(=O)([O-])[O-])NC(=O)CCCCCCCCCCCCCCC
Reaction SMILES (left to right): CCCCCCCCCCCCC/C=C/[C@@H](O)[C@H](COP(=O)([O-])[O-])NC(=O)CCCCCCCCCCCCCCC>>CCCCCCCCCCCCC/C=C/[C@@H](O)[C@H](COP(=O)([O-])[O-])NC(=O)CCCCCCCCCCCCCCC
Status: approved, transport across a membrane, chemically balanced.
Specific form of: an N-acylsphing-4-enine 1-phosphate(in) = an N-acylsphing-4-enine 1-phosphate(out) (RHEA:38955)

Enzymes curated in Swiss-Prot (7 proteins, 7 organisms):
- Homo sapiens (Human): CPTP, Ceramide-1-phosphate transfer protein (Q5TA50; physiological direction left-to-right; experimental; PMID:23863933)
- Bos taurus (Bovine): CPTP, Ceramide-1-phosphate transfer protein (Q0VCQ0; physiological direction left-to-right; by similarity)
- Danio rerio (Zebrafish) (Brachydanio rerio): cptp, Ceramide-1-phosphate transfer protein (Q6DBQ8; physiological direction left-to-right; by similarity)
- Mus musculus (Mouse): Cptp, Ceramide-1-phosphate transfer protein (Q8BS40; physiological direction left-to-right; by similarity)
- Rattus norvegicus (Rat): Cptp, Ceramide-1-phosphate transfer protein (Q5XIS2; physiological direction left-to-right; by similarity)
- Xenopus laevis (African clawed frog): cptp, Ceramide-1-phosphate transfer protein (Q5HZ92; physiological direction left-to-right; by similarity)
- Xenopus tropicalis (Western clawed frog) (Silurana tropicalis): cptp, Ceramide-1-phosphate transfer protein (Q66JG2; physiological direction left-to-right; by similarity)

Literature: PMID:23863933
